# AKAP11
Organism: Homo sapiens
Identifier: Q9UKA4
Protein name: A-kinase anchor protein 11

Regulation collected from pathway and interaction resources:
- GSK3B (Glycogen synthase kinase-3 beta) inhibits AKAP11 [HINT, HPRD, Lit-BM-17, PhosphoPoint, PhosphoSite, SIGNOR, iPTMnet; PMID 12147701, 32707033, 35271311, 23602568, 26088133]
- ATR (Serine/threonine-protein kinase ATR) acts on AKAP11 [SPIKE; PMID 18077418]
- MYC (Myc proto-oncogene protein) inhibits AKAP11 [SPIKE; PMID 17093053]
- AR (Androgen receptor) regulates transcription of AKAP11 [HTRIdb; PMID 20610535]
- FOXP3 (Forkhead box protein P3) regulates transcription of AKAP11 [HTRIdb; PMID 20554955]
- Phosphorylation at Thr1136 by GSK3B [PhosphoSite, SIGNOR; PMID 26088133]
- Phosphorylation at Thr1140 by GSK3B [PhosphoSite]
- Binding partners, no direction known: PPP1CA [BioGRID, HPRD; PMID 10209101]; PRKAR2A [BioGRID, HPRD; PMID 8621616, 10209101, 12672969, 9497389]; PRKAR2B [HINT, HPRD, Lit-BM-17; PMID 10864471, 33961781, 26186194]

Intercellular roles and location: intracellular